CEP85 (centrosomal protein 85kDa)
Signalling relations curated in SPIKE. Organism: Homo sapiens.

- Downstream: CEP85 activates (+) MCM2 by phosphorylation [Vas 2001, PMID 11486016]